Compound: Haloxyfop
KEGG compound C04871
Also called: (RS)-2-[4-(3-Chloro-5-trifluoromethyl-2-pyridyloxy)phenoxy]propionic acid

[Properties]
- Formula: C15H11ClF3NO4
- Exact mass: 361.0329
- Mol weight: 361.70

[Classification]
- Pesticides > Pesticides > Herbicides > Phenoxy herbicides

[Cross-references]
- CAS: 69806-34-4
- PubChem: 7423
- ChEBI: 365
- J-GLOBAL: J2.757.149B
